Il2rb: innate immunity interactions
Curated in InnateDB. Organism: Mus musculus.

- Complex of 3 interactors (physical association). anti tag coimmunoprecipitation, natural killer cell, PMID 17952078
- Il2rb interacts with Ecm1 (physical association). anti bait coimmunoprecipitation, epithelial cell, embryonic kidney cell line, PMID 21217760; anti tag coimmunoprecipitation, PMID 21217760
- Il2rb interacts with Hcst (physical association). anti bait coimmunoprecipitation, PMID 17952078
- Il2rb interacts with Prdm1 (physical association; Il2rb dna). chromatin immunoprecipitation assay, T cell, spleen, PMID 24120360
- Il2rb interacts with Shc1 (physical association). coimmunoprecipitation, T cell, T-lymphocyte cell line, PMID 8294403
- Il2rb interacts with Stat5a (transcriptional regulation; Il2rb dna). chromatin immunoprecipitation assay, T cell, PMID 21516110
- Il2rb interacts with Stat5b (transcriptional regulation; Il2rb dna). chromatin immunoprecipitation assay, T cell, PMID 21516110
- Il2rb physically interacts with Jak1 (physical interaction). coimmunoprecipitation, fibroblast, PMID 9520455